A compound

## Properties
  Formula: C16H19N5O6
  Exact mass: 377.1335
  Mol weight: 377.35

## Reactions
  2 S-Adenosyl-L-methionine + this compound <=> 2 S-Adenosyl-L-homocysteine + Roseoflavin (R11778, EC 2.1.1.343)
  S-Adenosyl-L-methionine + this compound <=> S-Adenosyl-L-homocysteine + 8-Demethyl-8-(methylamino)riboflavin (R11779, EC 2.1.1.343)
  8-Amino-8-demethylriboflavin 5'-phosphate + H2O <=> this compound + Orthophosphate (R12114, EC 3.1.3.-)

## Pathways
  Biosynthesis of various antibiotics (map00998)
  Metabolic pathways (map01100)
  Biosynthesis of secondary metabolites (map01110)

## Modules
  Roseoflavin biosynthesis, FMN => roseoflavin (M00890)

The compound described above: 8-Amino-8-demethylriboflavin
KEGG compound C21646

## Cross-references
  PubChem: 350078223
